SNAR-B2 (Homo sapiens): relations recorded in Comparative Toxicogenomics Database

SNAR-B2 is affected by bisphenol A [PMID 30903817]; methylisothiazolinone [PMID 31629900]; propanal [PMID 26079696]; rotenone [PMID 29955902]; silicon dioxide [PMID 34973136].